Caption: The GS/GOGAT cycle and photorespiration in leaves. Ammonium (NH4+), a byproduct of photorespiration, is salvaged by glutamine synthase (GS) in an ATP-dependent reaction to synthesize glutamine (Gln) from glutamate (Glu). Gln is then condensed with α-ketoglutarate (αKG, 2-oxoglutarate, or 2-OG) by glutamine oxoglutarate aminotransferase (GOGAT), yielding two Glu. In fd-gogat1 mutants lacking this recycling pathway, Glu levels in leaves are depleted within minutes during the day (Somerville and Ogren, 1980), leading to toxic overaccumulation of NH4+. Moreover, as part of the salvage pathway that rescues carbon during photorespiration, Glu is directly consumed in the peroxisome, where glutamate:glyoxylate aminotransferase (GGAT) converts Glu and glyoxylate (Glyox) to αKG and glycine (Gly). Thus, the GS/GOGAT cycle is required to rescue both nitrogen and carbon under photorespiratory conditions
Paper: Genetic suppressor of fd-gogat1 reveals crosstalk among brassinosteroids, photorespiration, and amino acid metabolism. Katherine A. Klimpel, et al. Front Plant Sci. 2025 Dec 01;16(NA). PMC12702938, F1
Pathway figure: GS/GOGAT cycle and photorespiration in leaves
